Pathway: urea degradation
Organism: Klebsiella pneumoniae

Class: Nitrogen metabolism

Sub-pathway: CO(2) and NH(3) from urea (urease route)
Step 1 of 1: Urease subunit gamma, gene ureA, UniProt Q02943, EC 3.5.1.5
  urea + 2 H2O + H(+) = hydrogencarbonate + 2 NH4(+) [RHEA:20557]
  Location: Cytoplasm
  Evidence for the pathway: by sequence model
